Organism: Homo sapiens
Source: PhosphoSitePlus regulatory sites

Modified sites with a known effect (5):
- K75 sumoylation: YGKPNKRkGFNEGLW | domain PWWP | function: protein degradation | process: transcription, inhibited | PMID 20382164
- S206 phosphorylation: MVKQPCPsESDIITE | function: phosphorylation | note: stimulates phosphorylation of MCM2 at S53 | PMID 19864417
- K250 sumoylation: KPRKEPDkKEGKKEV | function: protein degradation | process: transcription, inhibited | PMID 20382164
- K254 sumoylation: EPDKKEGkKEVESKR | function: protein degradation | process: transcription, inhibited | PMID 20382164
- K364 sumoylation: AEIKNSLkIDNLDVN | domain LEDGF | function: protein degradation; molecular association, regulation | process: cell growth, inhibited; transcription, inhibited | other binding: DNA (disrupted) | PMID 20382164; 22748127

Protein: PSIP1 (PC4 and SRSF1 interacting protein 1)
Protein type: Motility/polarity/chemotaxis; Transcription, coactivator/corepressor
UniProt: O75475
